Organism: Thioalkalivibrio sulfidiphilus (strain HL-EbGR7)

Sub-pathway: 1-deoxy-D-xylulose 5-phosphate from D-glyceraldehyde 3-phosphate and pyruvate
Step 1 of 1: 1-deoxy-D-xylulose-5-phosphate synthase, gene dxs (Tgr7_0832), UniProt B8GN62, EC 2.2.1.7
  D-glyceraldehyde 3-phosphate + pyruvate + H(+) = 1-deoxy-D-xylulose 5-phosphate + CO2 [RHEA:12605]
  Cofactors: Mg(2+), thiamine diphosphate
  Function: Catalyzes the acyloin condensation reaction between C atoms 2 and 3 of pyruvate and glyceraldehyde 3-phosphate to yield 1-deoxy-D-xylulose-5-phosphate (DXP).
  Evidence for the pathway: by sequence model

Pathway: 1-deoxy-D-xylulose 5-phosphate biosynthesis (metabolic intermediate biosynthesis) in Thioalkalivibrio sulfidiphilus (strain HL-EbGR7).
